GBA (Lysosomal acid glucosylceramidase, P04062), Homo sapiens
============================================================

Lipid metabolism enzyme curated in SwissLipids (SLP:000001387). Curated reactions: 7.

- H2O + Glucosyl ceramide (d18:1(4E)) => Ceramide (d18:1(4E)) + D-glucose [RHEA:13270]
- 25-substituted-cholesterol + beta-D-glucosyl-N-hexadecanoylsphing-4E-enine => 25-substituted-cholesteryl beta-D-glucoside + N-hexadecanoylsphing-4-enine [RHEA:58297]
- 1 cholesteryl-beta-D-glucoside + 1 H2O => 1 D-glucose + 1 cholesterol [RHEA:11957]
- 25-substituted-cholesteryl beta-D-glucoside + H2O => 25-substituted-cholesterol + D-glucose [RHEA:58313]
- beta-D-glucosyl-N-hexadecanoylsphing-4E-enine + cholesterol => cholesteryl 3-beta-D-glucoside + N-hexadecanoylsphing-4-enine [RHEA:58317]
- beta-D-glucosyl-N-(9Z-octadecenoyl)-sphing-4E-enine + cholesterol => cholesteryl 3-beta-D-glucoside + N-(9Z-octadecenoyl)-sphing-4-enine [RHEA:58325]
- cholesteryl 3-beta-D-glucoside + an N-acylsphing-4-enine => a beta-D-glucosyl-(1<->1')-N-acylsphing-4-enine + cholesterol [RHEA:58266]